Organism: Mus musculus
Source: iPTMnet
Note: the organism is that of the substrates

Substrates (phosphorylation sites) (2):
- Ceacam1 (CEA cell adhesion molecule 1): Y488 (UniProt); Y515 (UniProt); PMID 21081647
- Cav1 (caveolin 1, caveolae protein): Y14 (UniProt); PMID 12036959

Enzyme: INSR
